farglitazar
organism not stated, Comparative Toxicogenomics Database, MeSH C422415

Interactions in context:
- farglitazar binds to and results in increased activity of CREB1 protein (PMID 22070604)
- farglitazar binds to and results in increased activity of MED1 protein (PMID 22070604)
- farglitazar binds to and results in increased activity of PPARG protein (PMID 15475592)
- farglitazar binds to [PPARG protein binds to RXRA protein] (PMID 10882139)
- farglitazar binds to and results in increased activity of PPARGC1A protein (PMID 22070604)
- farglitazar binds to and results in increased activity of SRC protein (PMID 22070604)
